Relations of Homo sapiens RPL5P30 in Comparative Toxicogenomics Database, through Pathway Commons

RPL5P30 is affected by aristolochic acid A [PMID 33212167].